Reaction: ADP-sugar + H2O = AMP + beta-L-Aldose 1-phosphate
Not balanced or not checked.
Compounds:
- ADP-sugar (MNXM726378; seedM:cpd11875), C10H12N5O10P2*, charge -2, SMILES [*]OP(=O)([O-])OP(=O)([O-])OC[C@H]1O[C@@H](N2C=NC3=C(N)N=CN=C32)[C@H](O)[C@@H]1O
- H2O (WATER; mnx:WATER), H2O, charge 0, SMILES [H]O[H]
- AMP (MNXM728294; chebi:456215), C10H12N5O7P, charge -2, SMILES NC1=NC=NC2=C1N=CN2[C@@H]1O[C@H](COP(=O)([O-])[O-])[C@@H](O)[C@H]1O
- beta-L-Aldose 1-phosphate (MNXM733631; seedM:cpd11794)

The same reaction in each source database:
- ModelSEED: H2O + ADP-sugar = AMP + beta-L-Aldose 1-phosphate

Names: ADP-sugar sugarphosphohydrolase; R03570; ADP-sugar diphosphatase
EC numbers: 3.6.1.21 (ADP-sugar diphosphatase)
Source identifiers: ModelSEED rxn06414
MetaNetX MNXR148240
